Curated chemical-gene interactions, Comparative Toxicogenomics Database
Organism: Mus musculus

Effects on cell and tissue processes:
- [2-chloroethyl ethyl sulfide affects metabolic process] which results in increased abundance of the compound, in Plasma (PMID 34534560)

Compound: Aminobutyrates (MeSH D000613)
